prostaglandin J2 (Homo sapiens): relations recorded in Comparative Toxicogenomics Database

prostaglandin J2 is produced from prostaglandin D2 [PMID 11907120].